Reaction: hydrogencarbonate (MNXM1094693) + ATP (MNXM3) + Holo-[carboxylase] (MNXM96075) = ADP (MNXM40333) + Carboxybiotin-carboxyl-carrier protein (MNXM738261) + phosphate (MNXM9)
Not balanced or not checked.

The same reaction in each source database:
- BiGG: ADP C10H12N5O10P2 + Carboxybiotin-carboxyl-carrier protein + H+ + Phosphate = ATP C10H12N5O13P3 + Holo-[carboxylase] + Bicarbonate

Names: Biotin carboxylase; biotin carboxylase; pyruvate carboxylase
EC numbers: 6.3.4.14 (biotin carboxylase); 6.4.1.1 (pyruvate carboxylase)
Source identifiers: BiGG BTNC
MetaNetX MNXR153112
